Reaction: L-Thyroxine + Reduced acceptor <-> H+ + I- + Acceptor + Triiodothyronine (SABIO-RK)
KEGG Reaction: R03734
MetaNetX Reaction: MNXR108382

Gallus gallus: thyroxine 5'-deiodinase (EC 1.21.99.4).
  - Reduced acceptor + L-Thyroxine => Acceptor + Triiodothyronine + H+ + I-; rate law Michaelis-Menten; recombinant; pH 6.9, 37 °C; concentration(unknown compound) 0.1 to 0.5 mg/ml, Vmax 5.667e-12 mol s^-1 g^-1, Km(L-Thyroxine) 1.1e-09 M, concentration(L-Thyroxine) 1e-09 to 1e-08 M
  - L-Thyroxine + Reduced acceptor => Triiodothyronine + H+ + I- + Acceptor; rate law Inhibition; recombinant; pH 6.9, 37 °C; concentration(Aurothioglucose) 0 to 2e-06 M, concentration(L-Thyroxine) 1e-09 to 1e-08 M, concentration(unknown compound) 0.1 to 0.5 mg/ml, Ki(Aurothioglucose) 3.4e-07 M
  - L-Thyroxine + Reduced acceptor => I- + Triiodothyronine + Acceptor + H+; rate law Michaelis-Menten; recombinant; pH 6.9, 37 °C; concentration(unknown compound) 1 mg/ml, Km(L-Thyroxine) 4e-09 M, Vmax 4.333e-14 mol s^-1 g^-1, concentration(L-Thyroxine) 1e-09 to 1e-08 M
Homo sapiens: thyroxine 5'-deiodinase (EC 1.21.99.4), DIO2 (Q92813). Source: The iodothyronine selenodeiodinases are thioredoxin-fold family proteins containing a glycoside hydrolase clan GH-A-like structure (PMID 12847093).
  - L-Thyroxine + Reduced acceptor => Triiodothyronine + Acceptor + H+ + I-
  - Reduced acceptor + L-Thyroxine => Triiodothyronine + Acceptor + H+ + I-; inhibited by Propylthiouracil
  values for mutant P135S, pH 6.9, 37.0 °C: Km(L-Thyroxine) 2.5e-07 M
Mus musculus: thyroxine 5'-deiodinase (EC 1.21.99.4).
  - Reduced acceptor + L-Thyroxine => Acceptor + Triiodothyronine + H+ + I-; rate law Michaelis-Menten; pH 7, 37 °C; Vmax 7.722e-15 mol s^-1 g^-1, concentration(unknown compound) 0.4 to 1 mg/ml, concentration(L-Thyroxine) 1e-09 to 3e-09 M, Km(L-Thyroxine) 4.4e-09 M